Automatic matches of the figure's words to Homo sapiens gene names (unchecked): ZFAS1, FIS1, DACH1, PHB2, YAP1, DNMT3A, CRIP2, MCM3

Caption: The regulatory function of main lncRNAs related to cardiomyocyte maturation. (A) Zfas1 and Dach1 manipulate the cardiac function by regulating Ca2+ homeostasis, proliferation and apoptosis in mature cardiomyocytes. This happened through negative regulation of Serca2a through either its expression repression or functional restriction and regulating the Hippo signaling pathway. (B) Carl and Mdrl-lncRNAs regulate mitochondrial fission and apoptosis through regulating the combination of miRNAs and transcription factors in adult cardiomyocytes. Carl lncRNA sponges miR-539 in the cardiomyocytes, which in turn upregulates the expression of Phb2 as its target gene. Mdrl-lncRNA has direct interaction with miR-361 and downregulates its expression levels, which in turn promotes the processing of pri-miR-484 and represses the Fis1 expression. (C) Cpr lncRNA attenuates the cardiomyocyte proliferation in postnatal and adult hearts through direct interaction and recruitment of DNMT3A protein Mcm3 promoter to repress its expression. Sarrah lncRNA regulates cardiomyocyte survival and enhances the contractile capacity of adult cardiomyocytes through activating the NRF2 signaling pathway. Sarrah directly binds to the promoter region of the Nrf2 gene through RNA-DNA triple helix formation and recruits CRIP2 and p300 transcription factors to induce its expression. More details are described within the text.
Paper: LncRNAs in Cardiomyocyte Maturation: New Window for Cardiac Regenerative Medicine. Maryam Kay, et al. Noncoding RNA. 2021 Mar;7(1):20. PMC8005985, Figure 5
Pathway figure: Regulatory function of main lncRNAs related to cardiomyocyte maturation
